Curated chemical-gene interactions, Comparative Toxicogenomics Database
Organism: Danio rerio

Interactions in context:
- [fluoranthene co-treated with chrysene co-treated with naphthalene co-treated with acenaphthene co-treated with phenanthrene co-treated with fluorene co-treated with the compound] results in increased expression of CYP1A protein (PMID 29630969)

Effects on cell and tissue processes:
- [the compound affects larval behavior] which affects chemosensory behavior (PMID 29094189)
- the compound affects larval behavior (PMID 29094189)
- [the compound affects larval behavior] which affects optomotor response (PMID 29094189)
- [[fluoranthene co-treated with chrysene co-treated with naphthalene co-treated with acenaphthene co-treated with phenanthrene co-treated with fluorene co-treated with the compound] affects response to light stimulus] which affects motor behavior (PMID 29630969)
- [fluoranthene co-treated with chrysene co-treated with naphthalene co-treated with acenaphthene co-treated with phenanthrene co-treated with fluorene co-treated with the compound] affects response to light stimulus (PMID 29630969)

Compound: 2-methylnaphthalene (MeSH C027384)
